MAPK/ERK (SMP0649874)

Organism: Homo sapiens
Category: Metabolite Pathway / Signaling

Proteins:
Ephrin type-A receptor 2 (EPHA2, P29317); RAS like proto-oncogene A (RALA, P11233); RAF1

Genes in the diagram:
EFNA1, SOS1, GRB2, RAF1, MAP2K1, MAP2K2, MAPK3, MAPK1, ELK1

Compounds and other labels in the diagram:
Differentiation; Proliferation

Description:
Of all known mitogen-activated protein kinases (MAPK), ERK has been the best characterized. The Raf-MEK-ERK signaling pathway is the best characterized signaling pathway. The pathway is initiated by the stimulation of a tyrosine kinase receptor (RTK). Linkers to the MAP kinase are the adaptor protein Grb2 and the guanine nucleotide exchange protein Sos. The signaling mechanism relies on an activating phosphorylation cascade involving two kinases upstream of the MAPK (MAPKK and MAPKKK). The result of this cascade is the activation of transcription factors such as Elk-1.

References:
PMID 2174105, PMID 18593464, PMID 16710414, PMID 22827337, PMID 11868160, PMID 17143285, PMID 1322798, PMID 10051406, PMID 8491186, PMID 2662142, PMID 2550440